Pathway: heme A biosynthesis
Organism: Jannaschia sp. (strain CCS1)

Class: Porphyrin-containing compound metabolism

Sub-pathway: heme A from heme O
Step 1 of 1: Heme A synthase, gene ctaA (Jann_2432), UniProt Q28PL3, EC 1.17.99.9
  Fe(II)-heme o + 2 A + H2O => Fe(II)-heme a + 2 AH2 [RHEA:63388]
  Cofactors: heme b
  Location: Cell membrane; Multi-pass membrane protein
  Evidence for the pathway: by sequence model
